Drug: Voclosporin (JAN/USAN/INN)
KEGG drug D09033
Also called: Lupkynis (TN)

[Properties]
  Formula: C63H111N11O12
  Exact mass: 1213.8414
  Mol weight: 1214.62

[Efficacy]
  Immunosuppressant, Calcineurin inhibitor

[Diseases]
  Lupus nephritis

[Targets]
  PPP3C/PPP3R/CHP

[Pathways of the targets]
  MAPK signaling pathway (hsa04010)
  Cellular senescence (hsa04218)
  Osteoclast differentiation (hsa04380)
  Natural killer cell mediated cytotoxicity (hsa04650)
  Th1 and Th2 cell differentiation (hsa04658)
  Th17 cell differentiation (hsa04659)
  T cell receptor signaling pathway (hsa04660)

[Metabolism]
  Enzyme: CYP3A4

[Class]
  Immunological agent
  DG03129  Calcineurin inhibitor
  Metabolizing enzyme substrate
  DG01633  CYP3A/CYP3A4 substrate
  DG02913  CYP3A4 substrate

[Classification]
  Anatomical Therapeutic Chemical (ATC) classification > L ANTINEOPLASTIC AND IMMUNOMODULATING AGENTS > L04 IMMUNOSUPPRESSANTS > L04A IMMUNOSUPPRESSANTS > L04AD Calcineurin inhibitors > L04AD03 Voclosporin
  USP drug classification > Immunological Agents > Immunosuppressants > Calcineurin Inhibitors > Voclosporin
  Therapeutic category of drugs in Japan > 3  Agents affecting metabolism > 39  Other agents affecting metabolism > 399  Miscellaneous > 3999  Others
  Drug groups > Immunological agent > DG03129  Calcineurin inhibitor
  Drug groups > Metabolizing enzyme substrate > DG01633  CYP3A/CYP3A4 substrate > DG02913  CYP3A4 substrate
  Target-based classification of drugs > Enzymes > Hydrolases (EC3) > Phosphatases > PPP3C/PPP3R/CHP
  New drug approvals in the USA [br08319.html] > New molecular entities and new therapeutic biological products
  New drug approvals in Europe [br08329.html] > European public assessment reports (EPAR) authorised medicine
  New drug approvals in Japan [br08318.html] > Drugs with new active ingredients
  New drug approvals in the USA, Europe and Japan [br08328.html] > Approval dates by FDA, EMA and PMDA
  Drug metabolizing enzymes and transporters [br08309.html] > Drug metabolizing enzymes

[Comment]
  Cyclosporine analog
  Therapeutic category: 3999
  ATC code: L04AD03
  Product: D09033<JP/US>

[Cross-references]
  CAS: 515814-01-4
  PubChem: 96025716
  LigandBox: D09033
